# The Myelin Proteolipid Protein (MPLP) Family (TC 9.B.38)

Transporter Classification Database family. Class 9: Incompletely Characterized Transport Systems; subclass 9.B: Putative transport proteins.

The MPLP family consists mostly of animal proteins of 4 TMSs. The prototype is glycoprotein M6a, a CNS neuronal protein found in the granuole cell layer of the embryonic neural tube. It is present in synaptic vesicles and listed as a transporter (Takamori et al., 2006). The mouse protein is of 278 aas with 4 TMSs. Its first half is very similar to the 2 TMS Pelizaeus-Merzbacher disease protein of humans. A Tetrahymena homologue has 8 putative TMSs and is very distantly related to the mouse protein. This protein has a partial COG5152 domain at the C-terminus which exhibits similarity to zinc finger family members (e.g., ABF95025 of Oriza sativa) and ring finger protein 157 (e.g., CAM16808 of Mus musculus).